Protoheme biosynthesis in Cyanothece sp. (strain PCC 7425 / ATCC 29141)

Class: Porphyrin-containing compound metabolism

Sub-pathway: protoheme from protoporphyrin-IX
Step 1 of 1: Ferrochelatase, gene hemH (Cyan7425_4517), UniProt B8HK77, EC 4.98.1.1
  heme b + 2 H(+) = protoporphyrin IX + Fe(2+) [RHEA:22584]
  Location: Cytoplasm
  Evidence for the pathway: by sequence model
